A biochemical reaction

Equation:
L-Phenylalanine <=> L-Homophenylalanine

Compounds:
- L-Phenylalanine (C00079, C9H11NO2)
- L-Homophenylalanine (C17235, C10H13NO2)

Substrate-product pairs:
- L-Phenylalanine / L-Homophenylalanine (RC02967)

Pathways:
- Glucosinolate biosynthesis (map00966)
- Biosynthesis of secondary metabolites (map01110)

This reaction is side chain-elongation.
KEGG reaction R08690

Comment:
- incomplete reaction
- multi-step reaction (see R10499+R10500+R10501+R10502+R10503)
- side chain-elongationed
